Organism: Francisella tularensis subsp. holarctica (strain FTNF002-00 / FTA)

Sub-pathway: D-ribose 5-phosphate from D-ribulose 5-phosphate (non-oxidative stage)
Step 1 of 1: Ribose-5-phosphate isomerase A, gene rpiA (FTA_0777), UniProt A7NBA0, EC 5.3.1.6
  aldehydo-D-ribose 5-phosphate = D-ribulose 5-phosphate [RHEA:14657]
  Function: Catalyzes the reversible conversion of ribose-5-phosphate to ribulose 5-phosphate.
  Evidence for the pathway: by sequence model

Pathway: pentose phosphate pathway (carbohydrate degradation) in Francisella tularensis subsp. holarctica (strain FTNF002-00 / FTA).
